# Vesicular nucleotide transporter
Class: transporter
Family: Vesicular nucleotide transporter
Genes: human SLC17A9; mouse Slc17a9; rat Slc17a9

Ligands:
1. Approved drug: clodronic acid (inhibitor, inhibition, selective; pIC50 7.8; human; PMID 28720702)